S-adenosylmethioninamine biosynthesis in Vicia faba (Broad bean) (Faba vulgaris)

Class: Amine and polyamine biosynthesis

Sub-pathway: S-adenosylmethioninamine from S-adenosyl-L-methionine
Step 1 of 1: S-adenosylmethionine decarboxylase proenzyme, gene SAMDC, UniProt Q9M4D8, EC 4.1.1.50
  S-adenosyl-L-methionine + H(+) = S-adenosyl 3-(methylsulfanyl)propylamine + CO2 [RHEA:15981]
  Cofactors: pyruvate
